LM pathway analysis identifies an upregulation in ALOX5 activity in patients with severe disease
Dysregulated plasma lipid mediator profiles in critically ill COVID-19 patients. Francesco Palmas, et al. PLoS One. 2021;16(8):e0256226. PMC8389414, F2

Pathway analysis highlighting those biosynthetic pathways liked with mediators found to contribute to the separation between patients with severe symptoms and those that were critically ill in the PLS-DA analysis (VIP Scores >1) for mediators from the (A) DHA, (B) n-3 DPA, (C) EPA, and (D) AA bioactive metabolomes. Results expressed as fold-change differences vs concentrations in plasma from patients with severe disease. Results are representative of n = 23 critically ill patients and n = 15 patients with severe disease.

Candidate Homo sapiens genes, from OCR of the figure and alias matching: GSTM4, VIP, PTGDS, PTGES
